Olfactory receptors, family 11
Organism: Homo sapiens
Source: HGNC, mainclass

Members (9):
OR11A1, OR11G2, OR11H1, OR11H12, OR11H2, OR11H4, OR11H6, OR11H7, OR11L1